Reactive Oxygen Species and Hormones in Plant Responses to Temperature Changes
Role of Reactive Oxygen Species and Hormones in Plant Responses to Temperature Changes. Amith R. Devireddy, et al. Int J Mol Sci. 2021 Aug;22(16):8843. PMC8396215, F2

Selected hormone and ROS interactions in response to high-temperature stress. During high temperatures, ABA-regulated kinases such as SnRK2 or TFs activate RBOHs to generate ROS. Similarly, in the BR-signaling pathway TF BZR1 activates RBOHs to generate ROS. Along with TFs, the generated ROS may activate and induce the expression of stress-responsive genes to orchestrate the appropriate molecular and physiological acclimation responses to high temperatures. Other plant hormones such as ET, SA, and CKs may also play roles in inducing stress responses to high temperatures. Only ABA, BRs, and JA were selected to be presented in the mode due to the availability of a relatively large amount of data supporting their roles in ROS interactions in response to high-temperature stress. Solid arrows and blocked arrows indicate confirmed positive and negative regulations. Dashed lines indicate potential interactions. The hormones are indicated in yellow, transcription factors in green, ROS in red, and ROS-producing and -scavenging enzymes are indicated in brown and blue, respectively. ABA, abscisic acid; AREB/ABF, ABA-responsive element-binding protein/ABA-binding factor; BR, brassinosteroid; BAK1, BRI1-ASSOCIATED KINASE1; BES1, BRI1-EMS SUPPRESSOR1; BIN2, brassinosteroid insensitive 2; BRI1, BRASSINOSTEROID INSENSITIVE1; BZR1, BRASSINAZOLE-RESISTANT1; Ca2+, calcium; CAT, catalase; COI1, CORONATINE-INSENSITIVE 1; FER, FERONIA; HSF, HEAT SHOCK FACTOR; HSP, heat shock proteins; JA, Jasmonic acid; JAZ, JASMONATE-ZIM-DOMAIN; MAPK, mitogen-activated protein kinase; MBF1C, MULTIPROTEIN BRIDGING FACTOR 1C; MYB/C, MYB/C transcription factors; OST1, OPEN STOMATA 1; PP2C, protein phosphatase 2Cs; PYR/PYL/RCAR, pyrabactin resistance protein or PYR-like proteins; RBOHs, respiratory burst oxidase homologs; ROS, reactive oxygen species; SnRK2, SNF1-related protein kinase 2; and SOD, superoxide dismutase.

Text mining of the figure suggests these Homo sapiens genes: BAK1, BIN2, FER
